Pathway figure: Deoxyshikonin inhibits the proliferation, invasion, and tumor immune microenvironment in breast cancer cells by inactivating the PI3K/AKT/NFKB pathway
Paper: Deoxyshikonin inhibits the proliferation, invasion, and tumor immune microenvironment in breast cancer cells by inactivating the PI3K/AKT/NF-κB pathway. Shaolan Yu, et al. Nutr Res Pract. 2026 Apr;20(2). PMC13062558, F6
Automatic matches of the figure's words to Homo sapiens gene names (unchecked): NFKB1, PIK3CA, PIK3CB, PIK3CD, PIK3CG, PIK3R3, PIK3R4, PIK3R5, PIK3R6, PIK3R1, PIK3R2, AKT1, AKT2, AKT3

Caption: DSK, deoxyshikonin; BC, breast cancer; PI3K, phosphoinositide 3-kinase; AKT, protein kinase B; NF-κB, nuclear factor-kappaB
